varespladib
Naja kaouthia, Comparative Toxicogenomics Database, MeSH C117948

Effects on cell and tissue processes:
- varespladib results in decreased phospholipase A2 activity (PMID 27571102)
